PAK1 and PAK2 in angiogenesis
Regulation of Vascular Injury and Repair by P21-Activated Kinase 1 and P21-Activated Kinase 2: Therapeutic Potential and Challenges. Chuting Han, et al. Biomolecules. 2024 Dec;14(12). PMC11674331, F5

Role of PAK1 and PAK2 in angiogenesis. PAK1 and PAK2 can target MMPs and the cell cycle, thereby influencing the extracellular matrix and the proliferation of endothelial cells. Additionally, PAK1 can target Rac1, which affects the migration of VSMCs. PAK2, on the other hand, influences the formation of endothelial cells through the MAPK/Erk 5 pathway, as well as through the activation of VEGF and paxillin to regulate the cytoskeleton

Text mining of the figure suggests these Homo sapiens genes: RAC1, PAK1, PAK2
